A human disease entry

## Pathogens
Measles virus

The disease described above: Subacute sclerosing panencephalitis
KEGG disease H01696
Category: Neurodegenerative disease; Viral infectious disease

Subacute sclerosing panencephalitis (SSPE) is a progressive, fatal neurologic disorder of childhood and early adolescence. It is caused by a persistent infection of the brain by an aberrant measles virus. Signs attributable to subacute sclerosing panencephalitis usually develop 4-8 years after the onset of measles infection. It is not precisely known how the measles virus remains dormant for so many years and why it becomes active again. More recent data indicate that it can follow acute measles infection in 1:10,000 cases. The incidence of SSPE is inversely related to measles vaccination coverage. In the developed world, the prevalence of SSPE has steadily declined since the introduction of the measles virus vaccine. The characteristic clinical manifestations of SSPE include behavioral abnormalities, cognitive decline, myoclonic jerks, seizures and abnormalities in vision. Clinical manifestations of SSPE usually start with subtle intellectual deterioration of the affected child causing deterioration in school performance. One of the most characteristic manifestations of SSPE is periodic myoclonic jerks that often leads to difficulty in walking and repeated falls. In the terminal stages of the disease, decerebrate and decorticate rigidity appear. Ultimately the patient becomes vegetative. Management of the disease includes seizure control and avoidance of secondary complications associated with the progressive disability. Treatment with interferon, ribavirin, and isoprinosine have reported beneficial results. However, there is no definitively effective treatment for SSPE.

## Classification
Human diseases in ICD-11 classification > 08 Diseases of the nervous system > Multiple sclerosis or other white matter disorders > 8A45  Secondary white matter disorders
Genome-based classification of infectious diseases > Viral infections > Infections caused by -ssRNA viruses

## Comment
See also H00394 Measles.

## Cross-references
ICD-11: 8A45.01
MeSH: D013344
OMIM: 260470

## References
Garg RK. Subacute sclerosing panencephalitis. J Neurol 255:1861-71 (2008) doi:10.1007/s00415-008-0032-6
Sharma V et al. Familial subacute sclerosing panencephalitis associated with short latency. Pediatr Neurol 38:215-7 (2008) doi:10.1016/j.pediatrneurol.2007.10.013
Teksam M et al. Proton MR spectroscopy in the diagnosis of early-stage subacute sclerosing panencephalitis. Diagn Interv Radiol 12:61-3 (2006)
